C21-steroid hormone metabolism in Ovis aries (Sheep)

Class: Lipid metabolism

Member: Cholesterol side-chain cleavage enzyme, mitochondrial, gene CYP11A1, UniProt P79202, EC 1.14.15.6
  6 reduced [adrenodoxin] + cholesterol + 3 O2 + 6 H(+) => 4-methylpentanal + pregnenolone + 6 oxidized [adrenodoxin] + 4 H2O [RHEA:35739]
  2 reduced [adrenodoxin] + cholesterol + O2 + 2 H(+) => (22R)-hydroxycholesterol + 2 oxidized [adrenodoxin] + H2O [RHEA:34335]
  (22R)-hydroxycholesterol + 2 reduced [adrenodoxin] + O2 + 2 H(+) = (20R,22R)-20,22-dihydroxycholesterol + 2 oxidized [adrenodoxin] + H2O [RHEA:34339]
  (20R,22R)-20,22-dihydroxycholesterol + 2 reduced [adrenodoxin] + O2 + 2 H(+) => 4-methylpentanal + pregnenolone + 2 oxidized [adrenodoxin] + 2 H2O [RHEA:34343]
  Cofactors: heme
  Location: Mitochondrion inner membrane; Peripheral membrane protein
  Function: A cytochrome P450 monooxygenase that catalyzes the side-chain hydroxylation and cleavage of cholesterol to pregnenolone, the precursor of most steroid hormones (By similarity). Catalyzes three sequential oxidation reactions of cholesterol, namely the hydroxylation at C22 followed with the hydroxylation at C20 to yield 20R,22R-hydroxycholesterol that is further cleaved between C20 and C22 to yield the C21-steroid pregnenolone and 4-methylpentanal (By similarity). Mechanistically, uses molecular oxygen inserting one oxygen atom into a substrate and reducing the second into a water molecule. Two electrons are provided by NADPH via a two-protein mitochondrial transfer system comprising flavoprotein FDXR (adrenodoxin/ferredoxin reductase) and nonheme iron-sulfur protein FDX1 or FDX2 (adrenodoxin/ferredoxin) (By similarity).
  Evidence for the pathway: by similarity
